Drug: Ronifibrate (INN)
KEGG drug D07186

[Properties]
* Formula: C19H20ClNO5
* Exact mass: 377.1030
* Mol weight: 377.82

[Efficacy]
* Antihyperlipidemic,

[Class]
* Hypolipidemic agent
* DG01946  Hypolipidemic agent
* DG01733  PPAR alpha agonist
* DG01547  Fibrate

[Classification]
* Anatomical Therapeutic Chemical (ATC) classification > C CARDIOVASCULAR SYSTEM > C10 LIPID MODIFYING AGENTS > C10A LIPID MODIFYING AGENTS, PLAIN > C10AB Fibrates > C10AB07 Ronifibrate
* Drug groups > Hypolipidemic agent > DG01946  Hypolipidemic agent > DG01733  PPAR alpha agonist > DG01547  Fibrate

[Comment]
* Clofibrate derivative
* ATC code: C10AB07

[Cross-references]
* CAS: 42597-57-9
* PubChem: 51091524
* LigandBox: D07186
* NIKKAJI: J34.705A
